Dusp19 (MGI:MGI:1915332)
Organism: Mus musculus
Type: Gene Ontology causal activity model

Annotated activities:
- Dusp19 has JUN kinase phosphatase activity [PMID 11959861]
- Dusp19 acts causally upstream of or within JNK cascade [PMID 11959862]
- Dusp19 acts causally upstream of or within protein dephosphorylation [PMID 11959861]
- Dusp19 acts causally upstream of or within negative regulation of MAPK cascade [PMID 11959861]
- Dusp19 has protein binding; input Map3k5 [PMID 11959862]
- Dusp19 has protein binding; input Map2k7 [PMID 11959861]
- Dusp19 has protein tyrosine/serine/threonine phosphatase activity [PMID 11432789]
- Dusp19 has protein tyrosine/threonine phosphatase activity [PMID 11959861]
Other statements:
- Dusp19 (located in cytoplasm) [PMID 11959861]